iCstr1197FB23 (BioModels MODEL2304270003): genome-scale metabolic model of Corynebacterium striatum
Publication: PMID 37936955
Description: This model was further processed with the JSBML-based ModelPolisher application.

The model has 1677 reactions, 1142 metabolites and 751 genes. Metabolites by compartment: default 1142.

Subsystems (reactions, genes):
- Reactions with no subsystem: 966, 412
- Metabolic pathways: 468, 400
- Exchange and demand reactions: 213, 0
- Biosynthesis of secondary metabolites: 203, 211
- Microbial metabolism in diverse environments: 112, 123
- Biosynthesis of amino acids: 94, 106
- Biosynthesis of cofactors: 87, 86
- Nucleotide metabolism: 68, 52
- Carbon metabolism: 59, 74
- Purine metabolism: 51, 49
- Pyrimidine metabolism: 38, 34
- 2-Oxocarboxylic acid metabolism: 28, 27
- Glycine, serine and threonine metabolism: 27, 32
- Pyruvate metabolism: 25, 27
- Glyoxylate and dicarboxylate metabolism: 22, 23
- Cysteine and methionine metabolism: 22, 22
- Arginine and proline metabolism: 21, 9
- Fatty acid degradation: 20, 8
- Carbon fixation pathways in prokaryotes: 20, 25
- Fatty acid metabolism: 20, 11
- Alanine, aspartate and glutamate metabolism: 19, 24
- Phenylalanine, tyrosine and tryptophan biosynthesis: 19, 22
- Arginine biosynthesis: 18, 19
- Methane metabolism: 16, 26
- Porphyrin metabolism: 16, 16
- Butanoate metabolism: 15, 18
- Propanoate metabolism: 15, 16
- Pantothenate and CoA biosynthesis: 15, 14
- One carbon pool by folate: 15, 13
- Nicotinate and nicotinamide metabolism: 15, 14
- Valine, leucine and isoleucine biosynthesis: 14, 12
- Glycolysis / Gluconeogenesis: 13, 18
- Fatty acid elongation: 13, 6
- Amino sugar and nucleotide sugar metabolism: 13, 14
- Terpenoid backbone biosynthesis: 12, 10
- Riboflavin metabolism: 12, 9
- Histidine metabolism: 12, 14
- Biosynthesis of nucleotide sugars: 12, 13
- Valine, leucine and isoleucine degradation: 11, 11
- Lysine degradation: 10, 10
- Folate biosynthesis: 10, 15
- Sulfur metabolism: 10, 11
- Glycerolipid metabolism: 10, 15
- Pentose phosphate pathway: 10, 7
- Phenylalanine metabolism: 9, 8
- Lysine biosynthesis: 9, 13
- Carbon fixation in photosynthetic organisms: 9, 12
- Starch and sucrose metabolism: 8, 9
- Tyrosine metabolism: 8, 10
- Fructose and mannose metabolism: 8, 7
- Tryptophan metabolism: 7, 10
- D-Amino acid metabolism: 7, 9
- Glutathione metabolism: 7, 11
- Citrate cycle (TCA cycle): 7, 9
- Vitamin B6 metabolism: 7, 4
- Degradation of aromatic compounds: 6, 2
- Peptidoglycan biosynthesis: 6, 8
- Ubiquinone and other terpenoid-quinone biosynthesis: 6, 7
- Galactose metabolism: 5, 5
- O-Antigen nucleotide sugar biosynthesis: 5, 6
- Inositol phosphate metabolism: 5, 4
- Benzoate degradation: 4, 4
- Carbapenem biosynthesis: 4, 4
- Biotin metabolism: 4, 4
- Thiamine metabolism: 4, 5
- Nitrogen metabolism: 4, 4
- Streptomycin biosynthesis: 4, 7
- beta-Alanine metabolism: 3, 7
- Taurine and hypotaurine metabolism: 3, 2
- Cyanoamino acid metabolism: 3, 2
- Glucosinolate biosynthesis: 3, 1
- Fatty acid biosynthesis: 2, 3
- C5-Branched dibasic acid metabolism: 2, 4
- Atrazine degradation: 2, 1
- Monobactam biosynthesis: 2, 3
- Biosynthesis of unsaturated fatty acids: 2, 2
- Glycerophospholipid metabolism: 2, 2
- Pentose and glucuronate interconversions: 2, 2
- Biosynthesis of siderophore group nonribosomal peptides: 2, 1
- Tropane, piperidine and pyridine alkaloid biosynthesis: 2, 4
- Biosynthesis of various plant secondary metabolites: 2, 3
- Novobiocin biosynthesis: 2, 4
- Aflatoxin biosynthesis: 1, 2
- Chloroalkane and chloroalkene degradation: 1, 2
- Styrene degradation: 1, 1
- Phenazine biosynthesis: 1, 3
- Aminobenzoate degradation: 1, 2
- Biosynthesis of type II polyketide products: 1, 2
- Aminoacyl-tRNA biosynthesis: 1, 2
- Neomycin, kanamycin and gentamicin biosynthesis: 1, 2
- Dioxin degradation: 1, 0
- Xylene degradation: 1, 0
- Ascorbate and aldarate metabolism: 1, 0
- Biosynthesis of various antibiotics: 1, 1
- Benzoxazinoid biosynthesis: 1, 2
- Isoquinoline alkaloid biosynthesis: 1, 3

Biomass reaction Growth: 0.000223 10-Formyltetrahydrofolate + 0.513689 L-Alanine + 0.000223 S-Adenosyl-L-methionine + 0.295792 L-Arginine + 0.241055 L-Asparagine + 0.241055 L-Aspartate + 54.1248 ATP + 0.005205 Calcium + 0.005205 Chloride + 0.000576 Coenzyme A + 0.0001 Co2+ + 0.133508 CTP + 0.000709 Copper + 0.09158 L-Cysteine + 0.026166 DATP + 0.027017 DCTP + 0.027017 DGTP + 0.026166 DTTP + 0.000223 Flavin adenine dinucleotide oxidized + 0.006715 Fe2+ + 0.007808 Iron (Fe3+) + 0.26316 L-Glutamine + 0.26316 L-Glutamate + 0.612638 Glycine + 0.215096 GTP + 48.6015 H2O + 0.094738 L-Histidine + 0.290529 L-Isoleucine + 0.195193 Potassium + 0.450531 L-Leucine + 0.343161 L-Lysine + 0.153686 L-Methionine + 0.008675 Magnesium + 0.000223 5,10-Methylenetetrahydrofolate + 0.000691 Manganese + 0.0001 Menaquinol 8 + 0.001831 Nicotinamide adenine dinucleotide + 0.000447 Nicotinamide adenine dinucleotide phosphate + 0.185265 L-Phenylalanine + 0.221055 L-Proline + 0.000223 Pyridoxal 5'-phosphate + 0.000223 Riboflavin + 0.215792 L-Serine + 0.004338 Sulfate + 0.000223 5,6,7,8-Tetrahydrofolate + 0.000223 Thiamine diphosphate + 0.253687 L-Threonine + 0.056843 L-Tryptophan + 0.137896 L-Tyrosine + 0.1 Undecaprenyl-diphospho-N-acetylmuramoyl-(N-acetylglucosamine)-L-ala-D-glu-meso-2,6-diaminopimeloyl-D-ala-D-ala + 0.144104 UTP + 0.423162 L-Valine + 0.000341 Zinc => 53.95 ADP + 53.95 H+ + 53.9457 Phosphate + 0.773903 Diphosphate